TMEM107 (Homo sapiens): relations recorded in Comparative Toxicogenomics Database
Pathway Commons computed the links between genes from records about chemicals. Many just mean that two genes share a chemical or a treatment in the cited papers.

TMEM107 has its expression controlled by NOG [PMID 27188386]; RGS2 [PMID 34170685].
TMEM107 is affected by 2,2',4,4'-Tetrabromodiphenyl ether [PMID 19095052]; Arsenic Trioxide [PMID 26705709]; DDT [PMID 25014179]; Lactic Acid [PMID 30851411]; N(alpha)-methyl-L-tryptophan [PMID 31054353]; Resveratrol [PMID 19167446]; Vincristine [PMID 23649840]; acrylamide [PMID 32763439]; aflatoxin B1 [PMID 20106945]; benzene [PMID 15929907]; benzo[a]pyrene [PMID 27901495, 32234424]; bisphenol A [PMID 25047013, 26063408, 30816183, 32528016, 33670352]; calcitriol [PMID 21592394]; cisplatin [PMID 27392435, 27594783]; coumestrol [PMID 19167446]; cyclosporin A [PMID 25562108]; dorsomorphin [PMID 27188386]; ethyl methanesulfonate [PMID 23649840]; formaldehyde [PMID 23649840]; methotrexate [PMID 24449571]; methyl methanesulfonate [PMID 23649840]; methylmercury chloride [PMID 28001369]; naphthoquinone [PMID 23811387]; nickel atom [PMID 25583101]; p-chloromercuribenzoic acid [PMID 26272509, 27188386].
TMEM107 is affected by paracetamol [PMID 22230336]; sodium arsenite [PMID 29319823, 34032870]; sulforaphane [PMID 31838189]; testosterone [PMID 21592394]; urethane [PMID 28818685]; valproic acid [PMID 19101580, 21427059, 23179753, 26272509, 27188386, 28001369].